PRKCQ: innate immunity interactions
Curated in InnateDB. Organism: Homo sapiens.

IKBKB physically interacts with PRKCQ (physical interaction). coimmunoprecipitation, CD4-positive, alpha-beta T cell, peripheral blood, PMID 11120819; coimmunoprecipitation, PMID 15802604
PRKCQ interacts with PRKCI (physical association). anti bait coimmunoprecipitation, PMID 17588663
PRKCQ interacts with PRKCZ (physical association). two hybrid, PMID 17588663
PRKCQ interacts with Prkcz (physical association). anti tag coimmunoprecipitation, PMID 17588663; anti bait coimmunoprecipitation, PMID 17588663
PRKCQ interacts with SELL (physical association). pull down, T cell, T-lymphocyte cell line, PMID 15192100
PRKCQ physically interacts with CHUK (physical interaction). coimmunoprecipitation, CD4-positive, alpha-beta T cell, T-lymphocyte, PMID 11120819; coimmunoprecipitation, PMID 15802604
Phosphorylation of HABP4 by PRKCQ (phosphorylation reaction; PRKCQ as enzyme, HABP4 as enzyme target). protein kinase assay, lymphoma cell line, PMID 14699138